Gpam (MGI:MGI:109162)
GO-CAM causal activity model. Organism: Mus musculus.

Annotated activities:
- Gpam has glycerol-3-phosphate O-acyltransferase activity [direct assay: PMID 12417724]
- Gpam has glycerol-3-phosphate O-acyltransferase activity; occurs in liver [mutant phenotype: PMID 18339309]
- Gpam has glycerol-3-phosphate O-acyltransferase activity; occurs in hepatocyte; occurs in liver [mutant phenotype: PMID 16935266]
- Gpam acts causally upstream of or within triglyceride metabolic process (occurs in liver) [mutant phenotype: PMID 15878874]
- Gpam acts causally upstream of or within triglyceride metabolic process (occurs in liver; occurs in hepatocyte) [mutant phenotype: PMID 16935266]
- Gpam acts causally upstream of or within phospholipid homeostasis [mutant phenotype: PMID 18522808]
- Gpam acts causally upstream of or within positive regulation of activated T cell proliferation [mutant phenotype: PMID 18971390]
- Gpam acts causally upstream of or within interleukin-2 production (occurs in spleen; occurs in T cell) [mutant phenotype: PMID 18971390]
- Gpam acts causally upstream of or within fatty acid metabolic process [mutant phenotype: PMID 12417724]
- Gpam acts causally upstream of or within triglyceride metabolic process (occurs in plasma) [mutant phenotype: PMID 18522808]
- Gpam acts causally upstream of or within fatty acid homeostasis [mutant phenotype: PMID 18522808]
- Gpam acts causally upstream of or within defense response to virus [mutant phenotype: PMID 19193813]
- Gpam acts causally upstream of or within negative regulation of activation-induced cell death of T cells [mutant phenotype: PMID 18971390]
- Gpam acts causally upstream of or within regulation of cytokine production [mutant phenotype: PMID 18971390]
- Gpam acts causally upstream of or within glycerophospholipid metabolic process (occurs in spleen; occurs in T cell) [mutant phenotype: PMID 18971390]
- Gpam acts causally upstream of or within positive regulation of multicellular organism growth [mutant phenotype: PMID 12417724]
- Gpam acts causally upstream of or within response to glucose [mutant phenotype: PMID 16054099]
- Gpam acts causally upstream of or within acyl-CoA metabolic process (occurs in liver) [mutant phenotype: PMID 15878874]
Other statements:
- Gpam (located in mitochondrial inner membrane) [high throughput direct assay: PMID 12865426]
- Gpam (located in mitochondrion (part of brain)) [high throughput direct assay: PMID 14651853]
- Gpam (located in mitochondrion (part of liver)) [high throughput direct assay: PMID 14651853]
- Gpam (located in mitochondrion (part of liver)) [mutant phenotype: PMID 18339309]
- Gpam (located in mitochondrion (part of metanephros)) [high throughput direct assay: PMID 14651853]
- Gpam (located in mitochondrion) [direct assay: PMID 12417724]